MNXR159929: O-antigen group O:3 10 polymerase yielding a long O antigen chain length (25 repeat units)

Reaction: Periplasmic O antigen group O:3 10 polysaccharide with a long chain length (25 repeat units) (MNXM1092331) + 24 undecaprenyl diphosphate (MNXM1364680) = 25 Periplasmic O antigen group O:3 10 repeat unit on undecaprenyl diphosphate carrier (MNXM1094354)
Not balanced or not checked.

The same reaction in each source database:
- BiGG OA3_10PL (O-antigen group O:3 10 polymerase yielding a long O antigen chain length (25 repeat units)): 24 Undecaprenyl diphosphate + Periplasmic O antigen group O:3 10 polysaccharide with a long chain length (25 repeat units) = 25 Periplasmic O antigen group O:3 10 repeat unit on undecaprenyl diphosphate carrier
